PTAR1, protein prenyltransferase alpha subunit repeat containing 1 (Homo sapiens)
============================================================

Lipid-related gene in the LIPID MAPS Proteome Database (LMP006805). Gene ID 375743. UniProt Q7Z6K3.

Synonyms: -
Alternate names: protein prenyltransferase alpha subunit repeat-containing protein 1; 4930428J16Rik
Map Location: 9q21.12
Similarity: Belongs to the protein prenyltransferase subunit alpha family.
Similarity: Contains 5 PFTA repeats. {ECO
GO function: protein prenyltransferase activity (IEA)
GO process: protein prenylation (IEA)
Domains: Protein prenyltransferase, alpha subunit